Organism: Homo sapiens
Source: CORUM
Cell line: 293 T cells
Purification: pull down
Reference: PMID 17452648

Subunits (3):
- FGF21 (fibroblast growth factor 21): Fibroblast growth factor 21
- FGFR4 (fibroblast growth factor receptor 4): Fibroblast growth factor receptor 4
- KLB (klotho beta): Beta-klotho

Complex: FGF21-FGFR4-KLB complex
Beta-Klotho–FGFR1c and beta-Klotho–FGFR4 complexes were able to pull down FGF21 more efficiently than FGFRs alone and the other beta-Klotho–FGFR combinations.
Synonyms: FGF21-FGFR4-beta-Klotho complex
Functions: fibroblast growth factor receptor signaling pathway; positive regulation of ERK1 and ERK2 cascade
